FZD5: pathway-derived functional interactions
Reactome functional interaction network. Organism: Homo sapiens.

FZD5 acts on [activation, catalysis, same complex, shared input] DVL1, DVL2, DVL3.
FZD5 acts on [activation] PARD6A, PI4K2A, PPP2R5A.
FZD5 inhibits (-) [inhibition, same complex, same reaction, shared input] AXIN1.
FZD5 inhibits (-) [inhibition, shared input] APC.
FZD5 inhibits (-) and is acted on by [activation, inhibition] CSNK1A1, CSNK1D, CSNK1E.
FZD5 is acted on by [activation, same complex] CAV1.
FZD5 is acted on by [activation] AP2A1, AP2A2, AP2B1, AP2M1, AP2S1, CLTC, CSNK1G1.
FZD5 is acted on by [expression control] HNF4A.
FZD5 is functionally linked, without direction, to [catalysis, inhibition, shared input] CTNNB1.
FZD5 is functionally linked, without direction, to [same complex, shared input] CTHRC1, GNAO1, GNAT2, GNB1, GNG2, GSK3A, GSK3B, LRP5, LRP6, ROR2, WNT1, WNT10A, WNT10B, WNT11, WNT16, WNT2, WNT2B, WNT3, WNT3A, WNT4, WNT5A, WNT5B, WNT6, WNT7A, WNT7B, WNT8A, WNT8B, WNT9A, WNT9B.